Reaction catalysed:
- [calmodulin]-L-lysine + S-adenosyl-L-methionine = [calmodulin]-N(6)-methyl-L-lysine + S-adenosyl-L-homocysteine + H(+)
Rhea reactions: [calmodulin]-L-lysine + S-adenosyl-L-methionine = [calmodulin]-N(6)-methyl-L-lysine + S-adenosyl-L-homocysteine + H(+) (RHEA:21556)

Swiss-Prot proteins (5 in 5 organisms):
- Arabidopsis thaliana (Mouse-ear cress): CaMKMT (F4JNX3)
- Homo sapiens (Human): CAMKMT (Q7Z624)
- Mus musculus (Mouse): Camkmt (Q3U2J5)
- Rattus norvegicus (Rat): Camkmt (B0K012)
- Xenopus laevis (African clawed frog): camkmt (Q6GQ33)

This is EC 2.1.1.60, calmodulin-lysine N-methyltransferase.
Class: Transferases (EC 2.-.-.-) > Transferring one-carbon groups (EC 2.1.-.-) > Methyltransferases (EC 2.1.1.-)
